Acyl-CoA thioesterase 2 (tesB, b0452, UniProt P0AGG2); also called Acyl-CoA thioesterase II, TEII

Organism: Escherichia coli K-12 MG1655
EC: 3.1.2.20
Location: Cytoplasmic
General function: Involved in acyl-CoA hydrolase activity
Specific function: Can hydrolyze a broad range of acyl-CoA thioesters. Its physiological function is not known

Pathways
Biosynthesis of unsaturated fatty acids (ec01040)

Reactions
trans-Octadec-2-enoyl-CoA + Water + Trans-Octadec-2-enoyl-CoA => Coenzyme A + Hydrogen ion + Elaidic acid

Metabolites
(2E)-Hexadecenoyl-CoA; (2E)-Tetradecenoyl-CoA; Caprylic acid; Coenzyme A; Decanoate (N-C10:0); Decanoyl-CoA (N-C10:0CoA); Dodecanoate (N-C12:0); Hexanoate (N-C6:0); Hexanoyl-CoA; Hydrogen ion; Lauroyl-CoA; Octadecanoate (N-C18:0); Octadecenoate (N-C18:1); Octadecenoyl-CoA (N-C18:1CoA); Octanoyl-CoA; Palmitic acid; Palmityl-CoA; Stearoyl-CoA; tetradecanoate (n-C14:0); Tetradecanoyl-CoA; Tetradecenoate (N-C14:1); Trans-Octadec-2-enoyl-CoA; Water

Gene Ontology
Function: acyl-CoA thioesterase activity; catalytic activity; CoA hydrolase activity; hydrolase activity; hydrolase activity, acting on ester bonds; thiolester hydrolase activity
Process: acyl-CoA metabolic process; cellular metabolic process; coenzyme metabolic process; cofactor metabolic process; metabolic process

References
PMID 9278503, PMID 16738553, PMID 10876240, PMID 1645722